A biochemical reaction

Equation
p-Benzoquinone + NADPH + H+ <=> Hydroquinone + NADP+

Compounds
NADPH (C00005, C21H30N7O17P3)
NADP+ (C00006, C21H29N7O17P3)
H+ (C00080, H)
p-Benzoquinone (C00472, C6H4O2)
Hydroquinone (C00530, C6H6O2)

Substrate-product pairs
NADPH / NADP+ (RC00001)
p-Benzoquinone / Hydroquinone (RC00150)

Pathways
Aminobenzoate degradation (map00627)
Microbial metabolism in diverse environments (map01120)

This reaction is NADPH:p-benzoquinone oxidoreductase.
KEGG reaction R05244

Enzymes
p-benzoquinone reductase (NADPH) (EC 1.6.5.6)

Orthologs
p-benzoquinone reductase (NADPH) (pnpB, K23528)

Cross-references
RHEA: 23491
